Reaction catalysed:
- (9Z)-octadecenoyl-CoA + 2 Fe(II)-[cytochrome b5] + O2 + 2 H(+) = (9Z,12Z)-octadecadienoyl-CoA + 2 Fe(III)-[cytochrome b5] + 2 H2O
- (9Z)-hexadecenoyl-CoA + 2 Fe(II)-[cytochrome b5] + O2 + 2 H(+) = (9Z,12Z)-hexadecadienoyl-CoA + 2 Fe(III)-[cytochrome b5] + 2 H2O
Rhea reactions: (9Z)-octadecenoyl-CoA + 2 Fe(II)-[cytochrome b5] + O2 + 2 H(+) = (9Z,12Z)-octadecadienoyl-CoA + 2 Fe(III)-[cytochrome b5] + 2 H2O (RHEA:25856); (9Z)-hexadecenoyl-CoA + 2 Fe(II)-[cytochrome b5] + O2 + 2 H(+) = (9Z,12Z)-hexadecadienoyl-CoA + 2 Fe(III)-[cytochrome b5] + 2 H2O (RHEA:45096)
Cofactors recorded on its proteins: Fe(2+) (2)
Pathways recorded on its proteins:
- Lipid metabolism; polyunsaturated fatty acid biosynthesis (5)

Swiss-Prot proteins (7 in 7 organisms):
- Acheta domesticus (House cricket): D12Des (B7SB91)
- Arabidopsis thaliana (Mouse-ear cress): FAD2 (P46313)
- Caenorhabditis elegans: fat-2 (G5EGA5)
- Mortierella alpina (Oleaginous fungus) (Mortierella renispora): Q9Y8H5
- Mortierella isabellina (Filamentous fungus) (Umbelopsis isabellina): P59668
- Tribolium castaneum (Red flour beetle): D12Des (B7SB92)
- Vernicia fordii (Tung oil tree) (Aleurites fordii): FAD2 (Q8GZC3)

This is EC 1.14.19.6, acyl-CoA (9+3)-desaturase.
Other names: Delta(12)(omega(6))-desaturase; Delta(12) desaturase; Delta(12) fatty acid desaturase; Delta(12)-fatty-acid desaturase; oleoyl-CoA 12-desaturase; oleoyl-CoA Delta(12) desaturase
Class: Oxidoreductases (EC 1.-.-.-) > Acting on paired donors, with incorporation or reduction of molecular oxygen. The oxygen incorporated need not be derived from O2 (EC 1.14.-.-) > With oxidation of a pair of donors resulting in the reduction of molecular oxygen to two molecules of water (EC 1.14.19.-)
Comments:
- This microsomal enzyme introduces a cis double bond at position 12 of fatty-acyl-CoAs that contain a cis double bond at position 9.
- When acting on 19:1Delta(10) fatty acyl-CoA the enzyme from the pathogenic protozoan Trypanosoma brucei introduces the new double bond at position 13, indicating that the new double bond is introduced three carbons from the existing cis double bond, toward the methyl-end of the fatty acid.
- Formerly EC 1.14.19.n3.
